Iron-regulated surface determinant protein C (gene ISDC, UniProt Q7A151, HMDBP14058); also called Staphylococcal iron-regulated protein D

Organism: Staphylococcus aureus subsp. aureus MW2
Specific function: Involved in heme (porphyrin) scavenging. Binds hemoglobin and almost exclusively free-base protoporphyrin IX. Probably has a role as the central conduit of the isd heme uptake system, i.e. mediates the transfer of the iron-containing nutrient from IsdABH to the membrane translocation system IsdDEF (By similarity). Hemin-free IsdC (apo-IsdC) acquires hemin from hemin-containing IsdA (holo-IsdA) probably through the activated holo-IsdA-apo-IsdC complex and due to the higher affinity of apo-IsdC for the cofactor. The reaction is reversible.
Domains: NEAT (PF05031)

Gene Ontology:
Biological process: heme transport
Cellular component: extracellular region; peptidoglycan-based cell wall
Molecular function: hemoglobin binding; metal ion binding

References:
PMID 12044378, PMID 18184657, PMID 18097052